Pathway figure: NLRP3 inflammasome activation
Paper: The NLRP3 Inflammasome and Its Role in T1DM. Xiaoxiao Sun, et al. Front Immunol. 2020;11:1595. PMC7481449, F2
Candidate Homo sapiens genes, from OCR of the figure and alias matching: TLR4, NLRP3, NFKB1, NFKB2, REL, RELA, RELB, IL1A, IL1B

Caption: Mechanisms of NLRP3 inflammasome activation. The activation of the NLRP3 inflammasome requires two signals. (1) TLR4 stimulation increases the production of NLRP3 and pro-IL-1β by activating the NF-κB signaling pathway. (2) K+ efflux, cathepsin release by ruptured lysosomes and ROS generation provide a second signal that may activate the NLRP3 inflammasome and produce activated caspase-1, leading to the maturation of IL-1β. The activation of NLRP3 inflammasome is potentially negatively regulated by small molecules, such as COPs and POPs, cells and cytokines, autophagy, NO, and CO. Finally, IL-1β induces beta-cell dysfunction and death, which will ultimately lead to the development of T1DM.
